Organism: Arabidopsis thaliana

Receptors in cell-cell communication lists:
1. AT1G72180: listed by PlantPhoneDB; from literature
2. XIP1: listed by PlantPhoneDB; from literature

Ligand: AT3G50610